Characterised fungal biosynthetic genes: herqueinone (FunBGCs)

Organism: Penicillium herquei NRRL 1040

Genes, in cluster order
- phnE (AMP46755.1): transcription factor PhnE

References: PMID 26978228